MNXR120746: mycoketide-CoA synthase

Reaction: heptanoyl-CoA + 5 malonyl-CoA + 5 (S)-methylmalonyl-CoA + 32 H(+) + 22 NADPH = 10 CO2 + C32-mycoketide-CoA + 22 NADP(+) + 10 CoA + 11 H2O
Mass and charge balanced.
Compounds:
- heptanoyl-CoA (MNXM1104615; chebi:78811), C28H44N7O17P3S, charge -4, SMILES CCCCCCC(=O)SCCNC(=O)CCNC(=O)[C@H](O)C(C)(C)COP(=O)([O-])OP(=O)([O-])OC[C@H]1O[C@@H](N2C=NC3=C2N=CN=C3N)[C@H](O)[C@@H]1OP(=O)([O-])[O-]
- malonyl-CoA (MNXM1106093; chebi:57384), C24H33N7O19P3S, charge -5, SMILES CC(C)(COP(=O)([O-])OP(=O)([O-])OC[C@H]1O[C@@H](N2C=NC3=C2N=CN=C3N)[C@H](O)[C@@H]1OP(=O)([O-])[O-])[C@@H](O)C(=O)NCCC(=O)NCCSC(=O)CC(=O)[O-]
- (S)-methylmalonyl-CoA (MNXM1107904; chebi:57327), C25H35N7O19P3S, charge -5, SMILES C[C@@H](C(=O)[O-])C(=O)SCCNC(=O)CCNC(=O)[C@H](O)C(C)(C)COP(=O)([O-])OP(=O)([O-])OC[C@H]1O[C@@H](N2C=NC3=C2N=CN=C3N)[C@H](O)[C@@H]1OP(=O)([O-])[O-]
- H(+) (MNXM1; mnx:PROTON), H, charge 1, SMILES [H+]
- NADPH (MNXM738702; chebi:57783), C21H26N7O17P3, charge -4, SMILES NC(=O)C1=CN([C@@H]2O[C@H](COP(=O)([O-])OP(=O)([O-])OC[C@H]3O[C@@H](N4C=NC5=C4N=CN=C5N)[C@H](OP(=O)([O-])[O-])[C@@H]3O)[C@@H](O)[C@H]2O)C=CC1
- CO2 (MNXM13; chebi:16526), CO2, charge 0, SMILES O=C=O
- C32-mycoketide-CoA (MNXM164632; metacycM:CPD-18606), C53H96N7O16P3S, charge -4, SMILES CCCCCCC[C@H](C)CCC[C@H](C)CCC[C@H](C)CCC[C@H](C)CCC[C@H](C)CCCSCCNC(=O)CCNC(=O)[C@H](O)C(C)(C)COP(=O)([O-])OP(=O)([O-])OC[C@H]1O[C@@H](N2C=NC3=C2N=CN=C3N)[C@H](O)[C@@H]1OP(=O)([O-])[O-]
- NADP(+) (MNXM5; chebi:58349), C21H25N7O17P3, charge -3, SMILES NC(=O)C1=CC=C[N+]([C@@H]2O[C@H](COP(=O)([O-])OP(=O)([O-])OC[C@H]3O[C@@H](N4C=NC5=C4N=CN=C5N)[C@H](OP(=O)([O-])[O-])[C@@H]3O)[C@@H](O)[C@H]2O)=C1
- CoA (MNXM727276; chebi:57287), C21H32N7O16P3S, charge -4, SMILES CC(C)(COP(=O)([O-])OP(=O)([O-])OC[C@H]1O[C@@H](N2C=NC3=C2N=CN=C3N)[C@H](O)[C@@H]1OP(=O)([O-])[O-])[C@@H](O)C(=O)NCCC(=O)NCCS
- H2O (WATER; mnx:WATER), H2O, charge 0, SMILES [H]O[H]
EC numbers: 2.3.1.295 (mycoketide-CoA synthase)

The same reaction in each source database:
- MetaCyc RXN-17206: heptanoyl-CoA + 5 malonyl-CoA + 5 (S)-methylmalonyl-CoA + 22 NADPH + 32 H+ => C32-mycoketide-CoA + 10 coenzyme A + 10 CO2 + 22 NADP+ + 11 H2O
